protein phosphatase 1J
KEGG ortholog K17504
Symbol: PPM1J, PP2CZ
EC: 3.1.3.16

Genes in model organisms
Homo sapiens (human): PPM1J
Mus musculus (house mouse): Ppm1j
Rattus norvegicus (rat): Ppm1j
